A drug

Properties:
* Formula: C17H21NO4
* Exact mass: 303.1471
* Mol weight: 303.35
* Source: Atropa belladonna

Efficacy:
* Antiemetic, Mydriatic, Muscarinic acetylcholine receptor antagonist

Pathways of the targets:
* cAMP signaling pathway (hsa04024)
* Neuroactive ligand-receptor interaction (hsa04080)
* Cholinergic synapse (hsa04725)

Class:
* Neuropsychiatric agent
* DG01491  Muscarinic cholinergic receptor antagonist
* Gastrointestinal agent
* DG01762  Antiemetic

The drug described above: Scopolamine (INN)
KEGG drug D00138
Also called: Transderm scop (TN)

Classification:
* Anatomical Therapeutic Chemical (ATC) classification > A ALIMENTARY TRACT AND METABOLISM > A04 ANTIEMETICS AND ANTINAUSEANTS > A04A ANTIEMETICS AND ANTINAUSEANTS > A04AD Other antiemetics > A04AD01 Scopolamine
* Anatomical Therapeutic Chemical (ATC) classification > N NERVOUS SYSTEM > N05 PSYCHOLEPTICS > N05C HYPNOTICS AND SEDATIVES > N05CM Other hypnotics and sedatives > N05CM05 Scopolamine
* Anatomical Therapeutic Chemical (ATC) classification > S SENSORY ORGANS > S01 OPHTHALMOLOGICALS > S01F MYDRIATICS AND CYCLOPLEGICS > S01FA Anticholinergics > S01FA02 Scopolamine
* USP drug classification > Antiemetics > Antiemetics, Other > Scopolamine
* USP drug classification > Gastrointestinal Agents > Antispasmodics, Gastrointestinal > Scopolamine
* Risk category of Japanese OTC drugs > Second-class OTC drugs > Inorganic and organic chemicals > Scopolamine
* Drug groups > Neuropsychiatric agent > DG01491  Muscarinic cholinergic receptor antagonist > DG00065  Scopolamine
* Drug groups > Gastrointestinal agent > DG01762  Antiemetic > DG00065  Scopolamine
* Target-based classification of drugs > G Protein-coupled receptors > Rhodopsin family > Acetylcholine (muscarinic) > CHRM

Comment:
* Tropane derivative
* Same as: C01851
* ATC code: A04AD01 N05CM05 S01FA02
* Chemical structure group: DG00065
* Product (DG00065): D00138<US>

Cross-references:
* CAS: 51-34-3
* PubChem: 7847206
* PDB-CCD: OW0[PDBj]
* LigandBox: D00138
* NIKKAJI: J47.151H
